Thaumatin-like protein 1a (UniProt B3EWS0, HMDBP13705); also called Acidic thaumatin-like protein, Beta-1,3-glucanase

Organism: Manilkara zapota
EC: 3.2.1.-
Specific function: Has weak beta-1,3-glucanase activity with laminarin as substrate.

Gene Ontology
Biological process: metabolic process
Molecular function: hydrolase activity, acting on glycosyl bonds

References
PMID 24060761